Reaction: Tetradecanoyl-phosphate (n-C14:0) + acyl carrier protein = myristoyl-[acyl-carrier protein] + phosphate
Not balanced or not checked.

The same reaction in each source database:
- BiGG: Acyl carrier protein + Tetradecanoyl-phosphate (n-C14:0) = H+ + Myristoyl-ACP (n-C14:0ACP) + Phosphate

Names: Acyl-(acyl carrier protein):phosphate acyltransferase (C14:0)

Source identifiers: BiGG ACPPAT140
MetaNetX MNXR95396
